Prostaglandin D2
KEGG compound C00696
Also called: (5Z,13E)-(15S)-9alpha,15-Dihydroxy-11-oxoprosta-5,13-dienoate; (5Z,13E,15S)-9alpha,15-Dihydroxy-11-oxoprosta-5,13-dienoate; PGD2

Properties:
Formula: C20H32O5
Exact mass: 352.2250
Mol weight: 352.46

Reactions:
Prostaglandin H2 <=> Prostaglandin D2 (R02266, EC 5.3.99.2)
Prostaglandin F2alpha + NADP+ <=> Prostaglandin D2 + NADPH + H+ (R02684, EC 1.1.1.188)
11-epi-Prostaglandin F2alpha + NADP+ <=> Prostaglandin D2 + H+ + NADPH (R02799, EC 1.1.1.188)
Prostaglandin D2 + NADP+ <=> (5Z,13E)-9alpha-Hydroxy-11,15-dioxoprosta-5,13-dienoate + NADPH + H+ (R02800, EC 1.1.1.196)
Prostaglandin D2 <=> Prostaglandin J2 + H2O (R02801)

Pathways:
Arachidonic acid metabolism (map00590)
Metabolic pathways (map01100)
Neuroactive ligand-receptor interaction (map04080)
Fc epsilon RI signaling pathway (map04664)
Serotonergic synapse (map04726)
African trypanosomiasis (map05143)
Asthma (map05310)

Classification:
Compounds with biological roles > Lipids > Eicosanoids > Prostaglandins
Lipids > FA  Fatty acyls > FA03 Eicosanoids > FA0301 Prostaglandins

Cross-references:
CAS: 41598-07-6
PubChem: 3964
ChEBI: 15555
LIPIDMAPS: LMFA03010004
PDB-CCD: PG2[PDBj]
J-GLOBAL: J16.416J
